Relations of Homo sapiens CACNA1C in HumanCyc, through Pathway Commons
These relations were computed from reaction records, so a cited paper may support only one of the underlying steps.

CACNA1C catalyses a step that follows the step catalysed by SLC24A1 [PMID 1309948, 2457808, 2844759, 5961668, 6218823, 8107964 and 56 more]; SLC8A3 [PMID 1309948, 1374913, 2457808, 2844759, 5961668, 6218823 and 68 more].
CACNA1C catalyses a step that precedes the step catalysed by SLC24A1 [PMID 1309948, 2457808, 2844759, 5961668, 6218823, 8107964 and 56 more]; SLC8A3 [PMID 1309948, 1374913, 2457808, 2844759, 5961668, 6218823 and 54 more].
CACNA1C controls transport of the chemical calcium(2+) [PMID 1309948, 2457808, 2844759, 5961668, 6218823, 7641683 and 63 more].